OR2M3 (olfactory receptor, family 2, subfamily M, member 3)
Signalling relations curated in SPIKE. Organism: Homo sapiens.

- Member of: Olfactory receptors-F2 (family)